MNXR150512: chloromuconate cycloisomerase

Reaction: H(+) + chloride + 3-Chloro-2-methyldienelactone = 3,5-Dichloro-2-methylmuconolactone
Mass and charge balanced.
EC numbers: 5.5.1.7 (chloromuconate cycloisomerase)

The same reaction in each source database:
- KEGG R09217 (chloromuconate cycloisomerase): 3,5-Dichloro-2-methylmuconolactone <=> 3-Chloro-2-methyldienelactone + Hydrochloric acid
